# THPO signalling
Organism: Homo sapiens
Source: CellChatDB v2

Ligand -> receptor pairs (+ joins subunits):
- THPO -> MPL (secreted signaling; KEGG: hsa04060)

Ligand-side genes: THPO (Thrombopoietin)
Receptor genes: MPL (Thrombopoietin receptor)